MNXR184901: reaction in the MetaNetX namespace

Reaction: an [RNA]-3'-guanosine-2',3'-cyclophosphate + 5Prime-OH-Terminated-RNAs = RNA-Containing-Guanosine
Not balanced or not checked.
Compounds:
- an [RNA]-3'-guanosine-2',3'-cyclophosphate (MNXM1101040; metacycM:RNA-3-Guanosine-23-Cyclophosphate), C10H10N5O10P2*, charge -2, SMILES [*]OP(=O)([O-])OC[C@H]1O[C@@H](N2C=NC3=C2N=C(N)NC3=O)[C@@H]2OP(=O)([O-])O[C@@H]21
- 5Prime-OH-Terminated-RNAs (MNXM729272; seedM:cpd22175), C5H8O7P*2, charge -1, SMILES [*]OP(=O)([O-])O[C@H]1[C@@H](O)[C@H]([*])O[C@@H]1CO
- RNA-Containing-Guanosine (MNXM1101061; seedM:cpd36659), C15H18N5O17P3*3, charge -3, SMILES [*]OP(=O)([O-])OC[C@H]1O[C@@H](N2C=NC3=C2N=C(N)NC3=O)[C@H](O)[C@@H]1OP(=O)([O-])OC[C@H]1O[C@@H]([*])[C@H](O)[C@@H]1OP(=O)([O-])O[*]

The same reaction in each source database:
- ModelSEED rxn42990: RNA-Containing-Guanosine = 5Prime-OH-Terminated-RNAs + RNA-3-Guanosine-23-Cyclophosphate
